Type: complex
Organism: Homo sapiens

Targets:
1. [this complex] up-regulates Protein_glycosylation (phenotype). PMID 31831667

Regulator: OST-B complex
Identifier: SIGNOR-C536
Members: RPN1, RPN2, OST4, DDOST, TMEM258, DAD1, MLEC, STT3B, MAGT1